MNXR136660: Branched_chain_amino_acid_aminotransferase_Valine

Reaction: M_2_Keto_isovalerate + L-glutamate = 2-oxoglutarate + L-valine
Not balanced or not checked.
Compounds:
- M_2_Keto_isovalerate (MNXM12156; seedM:cpd16265)
- L-glutamate (MNXM741173; chebi:29985), C5H8NO4, charge -1, SMILES [NH3+][C@@H](CCC(=O)[O-])C(=O)[O-]
- 2-oxoglutarate (MNXM1368744; chebi:16810), C5H4O5, charge -2, SMILES O=C([O-])CCC(=O)C(=O)[O-]
- L-valine (MNXM199; chebi:57762), C5H11NO2, charge 0, SMILES CC(C)[C@H]([NH3+])C(=O)[O-]

The same reaction in each source database:
- ModelSEED rxn11388 (Branched_chain_amino_acid_aminotransferase_Valine; BCAAATV): 2-Oxoglutarate + L-Valine = L-Glutamate + M_2_Keto_isovalerate
